Malonyl-CoA biosynthesis in Escherichia coli O157:H7

Class: Lipid metabolism

Sub-pathway: malonyl-CoA from acetyl-CoA
Step 1 of 1: Acetyl-coenzyme A carboxylase carboxyl transferase subunit alpha, gene accA (Z0197), UniProt P0ABD6, EC 2.1.3.15
  N(6)-carboxybiotinyl-L-lysyl-[protein] + acetyl-CoA = N(6)-biotinyl-L-lysyl-[protein] + malonyl-CoA [RHEA:54728]
  Location: Cytoplasm
  Function: Component of the acetyl coenzyme A carboxylase (ACC) complex. First, biotin carboxylase catalyzes the carboxylation of biotin on its carrier protein (BCCP) and then the CO(2) group is transferred by the carboxyltransferase to acetyl-CoA to form malonyl-CoA.
  Evidence for the pathway: by sequence model
Step 1 of 1: Biotin carboxylase, gene accC (Z4616), UniProt Q8X9B6, EC 6.3.4.14
  N(6)-biotinyl-L-lysyl-[protein] + hydrogencarbonate + ATP = N(6)-carboxybiotinyl-L-lysyl-[protein] + ADP + phosphate + H(+) [RHEA:13501]
  Cofactors: Mg(2+), Mn(2+)
  Evidence for the pathway: by similarity
Step 1 of 1: Acetyl-coenzyme A carboxylase carboxyl transferase subunit beta, gene accD (Z3578), UniProt P0A9Q6, EC 2.1.3.15
  N(6)-carboxybiotinyl-L-lysyl-[protein] + acetyl-CoA = N(6)-biotinyl-L-lysyl-[protein] + malonyl-CoA [RHEA:54728]
  Cofactors: Zn(2+)
  Location: Cytoplasm
  Function: Component of the acetyl coenzyme A carboxylase (ACC) complex. Biotin carboxylase (BC) catalyzes the carboxylation of biotin on its carrier protein (BCCP) and then the CO(2) group is transferred by the transcarboxylase to acetyl-CoA to form malonyl-CoA.
  Evidence for the pathway: by sequence model
